Organism: Clostridium botulinum (strain ATCC 19397 / Type A)

Sub-pathway: XMP from xanthine
Step 1 of 1: Xanthine phosphoribosyltransferase 1, gene xpt1 (CLB_0360), UniProt A7FPI7, EC 2.4.2.22
  XMP + diphosphate = xanthine + 5-phospho-alpha-D-ribose 1-diphosphate [RHEA:10800]
  Location: Cytoplasm
  Function: Converts the preformed base xanthine, a product of nucleic acid breakdown, to xanthosine 5'-monophosphate (XMP), so it can be reused for RNA or DNA synthesis.
  Evidence for the pathway: by sequence model
Step 1 of 1: Xanthine phosphoribosyltransferase 2, gene xpt2 (CLB_1176), UniProt A7FT29, EC 2.4.2.22
  XMP + diphosphate = xanthine + 5-phospho-alpha-D-ribose 1-diphosphate [RHEA:10800]
  Location: Cytoplasm
  Function: Converts the preformed base xanthine, a product of nucleic acid breakdown, to xanthosine 5'-monophosphate (XMP), so it can be reused for RNA or DNA synthesis.
  Evidence for the pathway: by sequence model

Pathway: XMP biosynthesis via salvage pathway (purine metabolism) in Clostridium botulinum (strain ATCC 19397 / Type A).
